Left side:
- (9Z,12Z)-octadecadienoyl-CoA [linoleoyl-CoA(4−)]: CHEBI:57383; formula C39H62N7O17P3S, charge -4; SMILES CCCCC/C=C\C/C=C\CCCCCCCC(=O)SCCNC(=O)CCNC(=O)[C@H](O)C(C)(C)COP(=O)([O-])OP(=O)([O-])OC[C@H]1O[C@@H](n2cnc3c(N)ncnc32)[C@H](O)[C@@H]1OP(=O)([O-])[O-]
- H2O [water]: CHEBI:15377; formula H2O, charge 0; SMILES O
Right side:
- S-(9Z,12Z-octadecadienoyl)-4'-phosphopantetheine [S-(9Z,12Z-octadecadienoyl)-4'-phosphopantetheine(2−)]: CHEBI:172387; formula C29H51N2O8PS, charge -2; SMILES CCCCC/C=C\C/C=C\CCCCCCCC(=O)SCCNC(=O)CCNC(=O)[C@H](O)C(C)(C)COP(=O)([O-])[O-]
- adenosine 3',5'-bisphosphate [adenosine 3',5'-bismonophosphate(4−)]: CHEBI:58343; formula C10H11N5O10P2, charge -4; SMILES Nc1ncnc2c1ncn2[C@@H]1O[C@H](COP(=O)([O-])[O-])[C@@H](OP(=O)([O-])[O-])[C@H]1O
- 2 x H(+) [hydron]: CHEBI:15378; formula H, charge 1; SMILES [H+]
Reaction SMILES (left to right): CCCCC/C=C\C/C=C\CCCCCCCC(=O)SCCNC(=O)CCNC(=O)[C@H](O)C(C)(C)COP(=O)([O-])OP(=O)([O-])OC[C@H]1O[C@@H](N2C=NC3=C2N=CN=C3N)[C@H](O)[C@@H]1OP(=O)([O-])[O-].[H]O[H]>>CCCCC/C=C\C/C=C\CCCCCCCC(=O)SCCNC(=O)CCNC(=O)[C@H](O)C(C)(C)COP(=O)([O-])[O-].NC1=NC=NC2=C1N=CN2[C@@H]1O[C@H](COP(=O)([O-])[O-])[C@@H](OP(=O)([O-])[O-])[C@H]1O.[H+].[H+]
Status: approved, chemically balanced.

Enzymes curated in Swiss-Prot (7 proteins, 7 organisms):
- Mus musculus (Mouse): Nudt19, Acyl-coenzyme A diphosphatase NUDT19 (P11930; physiological direction left-to-right; experimental; PMID:16185196)
- Gallus gallus (Chicken): NUDT19, Acyl-coenzyme A diphosphatase NUDT19 (Q5ZL13; physiological direction left-to-right; by similarity)
- Homo sapiens (Human): NUDT19, Acyl-coenzyme A diphosphatase NUDT19 (A8MXV4; physiological direction left-to-right; by similarity)
- Mus caroli (Ryukyu mouse) (Ricefield mouse): Nudt19, Acyl-coenzyme A diphosphatase NUDT19 (Q7M0H3; physiological direction left-to-right; by similarity)
- Mus saxicola (Elliot's brown spiny mouse) (Rock-loving mouse): Nudt19, Acyl-coenzyme A diphosphatase NUDT19 (Q7M0H4; physiological direction left-to-right; by similarity)
- Rattus norvegicus (Rat): Nudt19, Acyl-coenzyme A diphosphatase NUDT19 (Q6AYD9; physiological direction left-to-right; by similarity)
- Xenopus laevis (African clawed frog): nudt19, Acyl-coenzyme A diphosphatase NUDT19 (Q5PQ50; physiological direction left-to-right; by similarity)

Literature: PMID:16185196

These participants make up RHEA:67536: (9Z,12Z)-octadecadienoyl-CoA + H2O = S-(9Z,12Z-octadecadienoyl)-4'-phosphopantetheine + adenosine 3',5'-bisphosphate + 2 H(+)
Gene Ontology function: GO:0010945 coenzyme A diphosphatase activity
Specific form of: an acyl-CoA + H2O = an acyl-4'-phosphopantetheine + adenosine 3',5'-bisphosphate + 2 H(+) (RHEA:50044)
